Ortholog: testis-expressed protein 22
KEGG ortholog K25682
Symbol: TEX22

## Functional classification
  KEGG Orthology (KO) > Brite Hierarchies > Protein families: signaling and cellular processes > Cilium and associated proteins
  Cilium and associated proteins > Motile cilia and associated proteins > Sperm associated proteins

## Genes in model organisms
  Homo sapiens (human): TEX22
  Mus musculus (house mouse): Tex22
  Rattus norvegicus (rat): Tex22

## References
  Neesen J et al. Tep22, a novel testicular expressed gene, is involved in the biogenesis of the acrosome and the midpiece of the sperm tail. Biochem Biophys Res Commun 297:737-48 (2002) PMID:12359214
